Organism: Clavibacter michiganensis subsp. michiganensis (strain NCPPB 382)

Sub-pathway: UDP from UMP (UMPK route)
Step 1 of 1: Uridylate kinase, gene pyrH (CMM_1385), UniProt A5CQS6, EC 2.7.4.22
  UMP + ATP = UDP + ADP [RHEA:24400]
  Regulation: Inhibited by UTP.
  Location: Cytoplasm
  Evidence for the pathway: by sequence model

Pathway: CTP biosynthesis via de novo pathway (pyrimidine metabolism) in Clavibacter michiganensis subsp. michiganensis (strain NCPPB 382).
